# CD300LG
Organism: Homo sapiens
Protein name: CMRF35-like molecule 9

Ligands in cell-cell communication lists:
1. CD300LF (CMRF35-like molecule 1): listed by Cellinker (via LIANA)